Organism: Homo sapiens
EC: 2.8.2.23
Specific function: Sulfotransferase that utilizes 3'-phospho-5'-adenylyl sulfate (PAPS) to catalyze the transfer of a sulfo group to heparan sulfate. The substrate-specific O-sulfation generates an enzyme-modified heparan sulfate which acts as a binding receptor to Herpes Simplex Virus-1 (HSV-1) and permits its entry. Unlike 3-OST-1, does not convert non-anticoagulant heparan sulfate to anticoagulant heparan sulfate.

Reactions:
Phosphoadenosine phosphosulfate + [heparan sulfate]-glucosamine = Adenosine 3',5'-diphosphate + [heparan sulfate]-glucosamine 3-sulfate (experimental data)

Associated metabolites:
Phosphoadenosine phosphosulfate; Adenosine 3',5'-diphosphate

Gene Ontology:
Biological process: small molecule metabolic process; glycosaminoglycan biosynthetic process; carbohydrate metabolic process
Cellular component: integral to membrane; Golgi membrane
Molecular function: [heparan sulfate]-glucosamine 3-sulfotransferase 1 activity

Protein: Heparan sulfate glucosamine 3-O-sulfotransferase 6 (gene HS3ST6, UniProt Q96QI5, HMDBP11788); also called Heparan sulfate D-glucosaminyl 3-O-sulfotransferase 6, 3-OST-6, Heparan sulfate 3-O-sulfotransferase 6, h3-OST-6